Curated chemical-gene interactions, Comparative Toxicogenomics Database
Organism: organism not stated

The compound results in increased activity of protein:
- SIRT6 (PMID 31822559)

Compound: 2-fluorohexadecanoic acid (MeSH C040514)
